MNXR205402: reaction in the MetaNetX namespace

Reaction: (S)-carnitine [side 1] + O-nonadecanoylcarnitine [side 2] = (S)-carnitine [side 2] + O-nonadecanoylcarnitine [side 1]
Mass and charge balanced. Transport between compartments.
Compounds:
- (S)-carnitine (MNXM1105736; chebi:11060), C7H15NO3, charge 0, SMILES C[N+](C)(C)C[C@@H](O)CC(=O)[O-]
- O-nonadecanoylcarnitine (MNXM1364040; chebi:137651), C26H51NO4, charge 0, SMILES CCCCCCCCCCCCCCCCCCC(=O)OC(CC(=O)[O-])C[N+](C)(C)C

The same reaction in each source database:
- VMH HMR_2676: L-Carnitine [cytosol] + Nonadecanoylcarnitine [mitochondrion] => L-Carnitine [mitochondrion] + Nonadecanoylcarnitine [cytosol]
- VMH HMR_2835: L-Carnitine [cytosol] + Nonadecanoylcarnitine [endoplasmic reticulum] => L-Carnitine [endoplasmic reticulum] + Nonadecanoylcarnitine [cytosol]
